Caption: Cross-talk between estrogen and PI3K/AKT/mTOR signaling pathway (1) ERs induce the expression of upstream regulators of the PI3K/AKT/mTOR pathway. (2) Activated ER directly binds to PI3K and promotes its phosphorylation. (3) Estrogen-bound ER attaches to Raptor, causing its translocation to the nucleus. (4) mTORC1 leads to ER phosphorylation and activation via S6K1. (5) Low PTEN expression and thus aberrant PI3K/AKT/mTOR pathway activation may lead to progesterone resistance in the endometrium. E2, estradiol; PG, progesterone; ER, estrogen receptor; PGR, progesterone receptor; GF, growth factor; RTK, receptor tyrosine kinase; PI3K, phosphatidylinositol-3-kinase; PTEN, phosphatase and tensin homolog; AKT, protein kinase B; Raptor, regulatory-associated protein of mTOR; mTORC1, mammalian target of rapamycin complex 1; S6K1, p70S6 Kinase 1, eIF4E, eukaryotic translation initiation factor 4E. Graphic created with BioRender.com.
Paper: The Role of mTOR and eIF Signaling in Benign Endometrial Diseases. Tatiana S. Driva, et al. Int J Mol Sci. 2022 Apr;23(7):3416. PMC8998789, F1
Pathway figure: MTOR and eIF Signaling in Benign Endometrial Diseases
